Organism: Homo sapiens
Assembly: Heterodimer

Components:
- CTNNB1 (Catenin beta-1, UniProt P35222), 1 copy
- LEF1 (Lymphoid enhancer-binding factor 1, UniProt Q9UJU2), 1 copy

Evidence: physical interaction evidence used in manual assertion (ECO:0000353); intact:EBI-8786899
References: PMID 17113388, PMID 22111711, PMID 11751639, PMID 11212302, PMID 21075118

Complex: beta1-catenin - LEF1 complex
Complex Portal accession: CPX-316

Transcription factor complex that activates Wnt responsive genes. Binds DNA in a sequence-specific manner. Repressed by TLE1 (Q04724), TLE2 (Q04725), TLE3 (Q04726) and TLE4 (Q04727).

Properties: The beta-catenin armadillo domain which contains 12 armadillo repeats interacts with the n-terminal CTNNB1-binding domain of LEF-1. Only repeats 11 and 12 and the c-terminus are required for transcriptional activation. LEF-1 is phosphorylated on Ser-42 (and possibly Ser-61) by the casein kinase II (CK2, CPX-914/CPX-2428/CPX-2437) complex. Although located in the binding interface of the complex the phosphorylated residue(s) are not directly part of the interaction with beta catenin but may be crucial for the release of TLE repressor proteins and therefore act as an indicator of activation.

Gene Ontology: positive regulation of cell differentiation (GO:0045597); regulation of neurogenesis (GO:0050767); RNA polymerase II regulatory region sequence-specific DNA binding (GO:0000977); nucleus (GO:0005634); beta-catenin-TCF complex (GO:1990907); canonical Wnt signaling pathway (GO:0060070); transcriptional activator activity, RNA polymerase II transcription regulatory region sequence-specific binding (GO:0001228); positive regulation of transcription from RNA polymerase II promoter (GO:0045944)